Receptor: HJV
Organism: Homo sapiens
Protein name: Hemojuvelin

Ligands in cell-cell communication lists:
- BMP2 (Bone morphogenetic protein 2): listed by Baccin 2019 (via LIANA), CellTalkDB, Cellinker (via LIANA), ConnectomeDB2025, EMBRACE (via LIANA), LIANA consensus, NicheNet v2, OmniPath ligrecextra, connectomeDB2020; secreted ligand; PMID 18287331, 23029472, 25938661, 18335997
- BMP5 (Bone morphogenetic protein 5): listed by CellTalkDB, ConnectomeDB2025, EMBRACE (via LIANA), LIANA consensus, NicheNet v2, OmniPath ligrecextra, connectomeDB2020; secreted ligand; PMID 23029472
- BMP4 (Bone morphogenetic protein 4): listed by CellTalkDB, ConnectomeDB2025, EMBRACE (via LIANA), LIANA consensus, OmniPath ligrecextra; PMID 18326817, 23029472
- BMP6 (Bone morphogenetic protein 6): listed by CellTalkDB, ConnectomeDB2025, LIANA consensus, NicheNet v2, connectomeDB2020; secreted ligand; PMID 23029472
- FST (Follistatin): listed by CellTalkDB, EMBRACE (via LIANA), LIANA consensus, NicheNet v2, OmniPath ligrecextra; PMID 32196115
- RGMA (Repulsive guidance molecule A): listed by CellTalkDB, EMBRACE (via LIANA), LIANA consensus, NicheNet v2, OmniPath ligrecextra; PMID 32196115
- RGMB (Repulsive guidance molecule B): listed by CellTalkDB, EMBRACE (via LIANA), LIANA consensus, OmniPath ligrecextra; PMID 32196115
- BMP7 (Bone morphogenetic protein 7): listed by ConnectomeDB2025, LIANA consensus, connectomeDB2020; secreted ligand; PMID 23029472
- NEO1 (Neogenin): listed by Cellinker (via LIANA), NicheNet v2
- TMPRSS6 (Transmembrane protease serine 6): listed by ConnectomeDB2025, NicheNet v2; PMID 18976966